Pathway figure: Current model of the signaling pathway in the presence or absence of brassinosteroids (BRs) in Arabidopsis
Paper: Brassinosteroids, the Sixth Class of Phytohormones: A Molecular View from the Discovery to Hormonal Interactions in Plant Development and Stress Adaptation. Ana Laura G. L. Peres, et al. Int J Mol Sci. 2019 Jan;20(2):331. PMC6359644, F2
Automatic matches of the figure's words to Homo sapiens gene names (unchecked): BAK1, BIN2

Caption: Current model of the signaling pathway in the presence or absence of brassinosteroids (BRs) in Arabidopsis. In the absence of BR, the receptor kinase BRI1 (BRASSINOSTEROID INSENSITIVE 1) does not heterodimerize with its coreceptor BAK1 (BRI1-ASSOCIATED RECEPTOR KINASE 1), maintaining their inactive forms. Consequently, BIN2 (BRASSINOSTEROID-INSENSITIVE 2), a negative regulator of BR signaling pathway, is free to constitutively phosphorylate BZR1 (BRASSINAZOLE RESISTANT 1) and BES1 (BRI1-EMS SUPPRESSOR 1), the two master transcription factors of BR-induced responses, inducing their interactions with 14-3-3 proteins that, in turn, promotes the cytoplasmic retention of BZR1/BES1, suppressing their DNA-binding activity. On the other hand, in the presence of BR, the activation of BRI1 triggers its autophosphorylation and partial kinase activity and dissociation from its inhibitor BKI1, which is attached at the BRI1 kinase domain. This leads to its heterodimerization with BAK1, and transphosphorylation to complete BRI1 kinase activity. Activated BRI1 then phosphorylates BSKs (BR-SIGNALING KINASES) and CDG1 (CONSTITUTIVE DIFFERENTIAL GROWTH 1) which both phosphorylate BSU1 (BRI1 SUPPRESSOR 1), leading to BIN2 dephosphorylation. BIN2 is subsequently restrained by KIB1 (KINK SUPPRESSED IN BZR1-1D), which prevents the association of BIN2 with BZR1/BES1 and facilitates its ubiquitination and degradation. The inactivated form of BIN2 allows BZR1 and BES1 to enter into the nucleus and regulate the expression of BR target genes. Additionally, PP2A (PHOSPHATASE 2A) also positive regulates BR signaling by dephosphorylating BZR1 and BES1, whereas SBI1 (SUPPRESSOR OF BRI1) deactivates BRI1 through the methylation of PP2A.
